Automatic matches of the figure's words to Homo sapiens gene names (unchecked): BCR, SYK, COIL
Automatic matches of the figure's words to Mus musculus gene names (unchecked): ras, Bcr, Syk, Coil, Sh3, Sh2

Caption: The scaffold protein SLP65, its binding partner CIN85 and liposomes (spherical vesicles) form liquid-like signaling condensates in the cytosol of resting B cells. Condensate formation is mediated through multivalent interactions between the proline-rich motifs of SLP65 and the SH3 domains of CIN85, and between the amino-terminal lipid-binding domain of SLP65 and vesicles. CIN85 is trimerized by its coiled-coil domain, which further increases its interaction valency. Upon B cell receptor (BCR) stimulation, the kinase SYK is recruited and activated at the BCR, which phosphorylates SLP65 as the condensates approach the plasma membrane. Downstream pathways are further triggered including RAS activation, NF-κB mobilization and calcium influx.
Paper: Phase separation in immune signaling. Qian Xiao, et al. Nat Rev Immunol. ;22(3):188-199. PMC9674404, F3
Pathway figure: Signaling condensates in the B cell receptor pathway
